EEF1A1P12 (Homo sapiens): relations recorded in Comparative Toxicogenomics Database

EEF1A1P12 is affected by chloropicrin [PMID 26352163, 28476498].